CCNK: innate immunity interactions
Curated in InnateDB. Organism: Homo sapiens.

- AES interacts with CCNK (physical association). two hybrid, PMID 25416956
- CCNK interacts with CDK12 (physical association). anti tag coimmunoprecipitation, epithelial cell, embryonic kidney cell line, PMID 22988298; anti bait coimmunoprecipitation, epithelial cell, embryonic kidney cell line, PMID 22012619
- CDK13 interacts with CCNK (physical association). anti tag coimmunoprecipitation, epithelial cell, embryonic kidney cell line, PMID 22988298